Haloperidol
Rattus norvegicus, Comparative Toxicogenomics Database, MeSH D006220

Haloperidol results in increased expression of mRNA:
- Akt2, Aldoa, Aldoc, Atp1b1, Atp1b3, Camk2a, Camk4, Ccnd3, Ccnl1, Cdc42, Cdk4, Cdk5, Dclk1, Eno1, Gapdh, Grik4, Grik5, Grin2c, Grin3b, Grm1, Gstm1, Kras, Ldhb, Map1a, Map3k1, Map3k12, Pfkp, Pgk1, Pkm, Ppp2r1a, Prkaca, Prkacb, Prkcb, Prkce, Prkcz, Rab10, Rab11a, Rab28, Rab6a, Rac1, Rala, Ralb, Rap1b, Rgs4, Rgs8, Rrad, Sod3, Stx1a, Stx4, Syn2, Syt11, Tpi1, Vamp1, Vamp2 (PMID 15860345)
- Coil, Cpn1, Ctrl, Ctsk, Dennd10, Supt3h (PMID 16715494)
- Gabrb3, Gad2, Grik2, Grm2 (PMID 18923069)
- Arc, Egr2, Fosl1 (PMID 18208916)
- Egr1, Fosb, Fosl2 (PMID 12243769)
- Bax, Tp53 (PMID 16462815)
- Cck, Tac1 (PMID 10974607)
- Creb1, Gabrb1 (PMID 26894264)
- Fos, Nts (PMID 10199625)
- Id2, Rab12 (PMID 12437575)
- Jun, Junb (PMID 12093589)
- Pde10a, Pde1b (PMID 18222493)
- Prkar2a, Prkar2b (PMID 11907174)
- Calm2 (PMID 19289156)
- Drd2 (PMID 7878047)
- Gad1 (PMID 12887421)
- Grin1 (PMID 12020038)
- Gsk3b (PMID 19359144)
- Homer1 (PMID 12464447)
- Map2 (PMID 15079866)
- Nr1d1 (PMID 11564422)
- Nr4a1 (PMID 10987852)
- Nr4a3 (PMID 19695244)
- Penk (PMID 12373537)
- Rgs2 (PMID 11409749)
- Sgk1 (PMID 16452686)
- Sod1 (PMID 12752374)
- Tmprss2 (PMID 32808185)

Haloperidol results in decreased expression of mRNA:
- Akt1, Ap2a2, Arf1, Arf3, Arl3, Arl5a, Atp1a1, Atp1a3, Atp1b2, Camk2b, Camk2d, Ccnd1, Cltb, Dgka, Dlat, Dusp1, Dusp6, Glul, Gna12, Gnai1, Gnai2, Gnai3, Gnas, Gria1, Gstm2, Ilkap, Jun, Map2k1, Map2k2, Map2k5, Mapk1, Nsf, Picalm, Pkib, Ppm1a, Ppm1b, Ppp1cb, Ppp1cc, Ppp1r1a, Ppp1r2, Ppp2ca, Ppp2cb, Ppp2r2a, Prkar2b, Rab4a, Rab7a, Rab8a, Rasgrp1, Rhoa, Rims1, Slc1a3, Sod2, Stx5, Stx7, Syt3, Trim23, Unc13a, Vamp1, Vamp2 (PMID 15860345)
- Adam1a, Axin2, Cacna1a, Crhbp, Csnk2a1, Gimap5, Grk6, Htr1d, Inha, Mas1, Pik3r3 (PMID 16715494)
- Hpcal4, Id2, Vsnl1 (PMID 12437575)
- Fos, Junb (PMID 12093589)
- Gad2, Grin2d (PMID 18923069)
- Nr4a1, Rorb (PMID 11564422)
- Psmb9, Tap1 (PMID 16452686)
- Slc1a1, Slc1a2 (PMID 12873733)
- Bdnf (PMID 11488957)
- Drd1 (PMID 12887421)
- Gad1 (PMID 14519413)
- Grin1 (PMID 12020038)
- Grin2a (PMID 12608697)
- Htr2c (PMID 17868938)
- Ngfr (PMID 16513140)
- Nptx2 (PMID 18208916)
- Npy (PMID 16516965)
- Ppp3ca (PMID 16033416)
- Reln (PMID 19359144)

Haloperidol results in increased expression of protein:
- Ctnnb1, Dvl3, Gsk3a, Gsk3b (PMID 16144542)
- Bax, Bcl2l1, Tp53 (PMID 16462815)
- Creb1, Gabrb1, Prkaca (PMID 26894264)
- Bcl2, Slc6a3 (PMID 17069804)
- Erbb4, Nrg1 (PMID 18184445)
- Fosl1, Jun (PMID 12125044)
- Pde10a, Pde1b (PMID 18222493)
- Prkar2a, Prkar2b (PMID 11907174)
- Rela, Tnf (PMID 18554768)
- Casp3 (PMID 17805306)
- Drd1 (PMID 8750706)
- Drd2 (PMID 18295747)
- Egr1 (PMID 17913375)
- Fos (PMID 10435392)
- Fosb (PMID 11180499)
- Npy (PMID 7644023)
- Nts (PMID 11602683)
- Penk (PMID 3838946)
- Prl (PMID 10661492)
- Th (PMID 17028028)
- Vldlr (PMID 19359144)

Haloperidol results in decreased expression of protein:
- Camk2a, Camk4, Camkk1, Camkk2 (PMID 19289156)
- Gad1, Gad2, Reln (PMID 19359144)
- Bcl2l1, Bdnf (PMID 17805306)
- Egr2, Fos (PMID 17028028)
- Sod1, Sod2 (PMID 16564057)
- Bax (PMID 17069804)
- Cat (PMID 12010767)
- Gja1 (PMID 18585900)
- Grin2a (PMID 18061412)
- Nfkb1 (PMID 16500086)
- Pde4a (PMID 20222156)
- Ppp1r9b (PMID 16844384)
- Ppp3ca (PMID 16033416)

Haloperidol affects the expression of mRNA:
- Ap2b1, Bet1l, Clta, Got2, Mapk14, Mapk6, Mapk9, Snap25, Stx1b, Stx8, Syt4 (PMID 15860345)

Haloperidol results in increased expression of mRNA alternative form:
- Rarb, Rxrg, Thra (PMID 11564422)
- Drp2 (PMID 16715494)

Haloperidol binds to protein:
- Drd2, Htr2a (PMID 12191584)

Haloperidol results in increased expression of:
- Drd2 (PMID 1351265)
- Slc6a4 (PMID 12007678)

Haloperidol results in increased phosphorylation of protein:
- Elk1 (PMID 17913375)
- Mapk8 (PMID 17092607)

Haloperidol affects the activity of protein:
- Calca (PMID 10075105)

Haloperidol results in increased activity of protein:
- Casp3 (PMID 15168214)

Haloperidol results in decreased activity of:
- Cat (PMID 17513028)

Haloperidol results in increased methylation of promoter:
- Cnr1 (PMID 30496751)

Haloperidol results in increased activity of protein modified form:
- Creb1 (PMID 12125044)

Haloperidol affects the expression of protein:
- Egr1 (PMID 17028028)

Haloperidol results in increased expression of modified form:
- Fosb (PMID 24067299)

Haloperidol affects the activity of protein modified form:
- Nppa (PMID 1363893)

Haloperidol results in increased secretion of protein:
- Prl (PMID 1380082)

Haloperidol affects the localization of protein:
- Rasgrf1 (PMID 17092607)

Haloperidol results in decreased expression of mRNA alternative form:
- Thra (PMID 11564422)

Interactions in context:
- Haloperidol inhibits the reaction [potassium bromate results in increased activity of ACHE protein] (PMID 37865952)
- Haloperidol inhibits the reaction [potassium bromate results in increased activity of ADA protein] (PMID 37865952)
- 8-Hydroxy-2-(di-n-propylamino)tetralin inhibits the reaction [Haloperidol results in increased expression of ARC mRNA] (PMID 19695244)
- EPO protein inhibits the reaction [Haloperidol results in decreased expression of BCL2L1 protein] (PMID 17805306)
- BDNF protein inhibits the reaction [Haloperidol results in increased activity of CASP3 protein] (PMID 15168214)
- EPO protein inhibits the reaction [Haloperidol results in decreased expression of BDNF protein] (PMID 17805306)
- Haloperidol inhibits the reaction [Rotenone results in decreased expression of BDNF mRNA] (PMID 17442543)
- Haloperidol results in decreased expression of and results in decreased phosphorylation of CAMK2A protein (PMID 18061412)
- EPO protein inhibits the reaction [Haloperidol results in increased expression of CASP3 protein] (PMID 17805306)
- Carvedilol inhibits the reaction [Haloperidol results in decreased expression of CAT protein] (PMID 12010767)
- Haloperidol results in decreased activity of and results in decreased expression of CAT protein (PMID 12482469)
- Zolpidem inhibits the reaction [Haloperidol results in decreased activity of CAT] (PMID 17513028)
- Haloperidol inhibits the reaction [Methylazoxymethanol Acetate results in decreased methylation of CNR1 promoter] (PMID 30496751)
- Amphetamine affects the reaction [Haloperidol results in increased activity of CREB1 protein modified form] (PMID 12125044)
- DRD2 protein affects the reaction [Haloperidol results in increased expression of CTNNB1 protein] (PMID 16144542)
- cyclo(leucylglycine) inhibits the reaction [Haloperidol results in increased expression of DRD2 protein] (PMID 8115415)
- DRD2 protein affects the reaction [Haloperidol results in increased expression of DVL3 protein] (PMID 16144542)
- DRD2 protein affects the reaction [Haloperidol results in increased expression of GSK3A protein] (PMID 16144542)
- DRD2 protein affects the reaction [Haloperidol results in increased expression of GSK3B protein] (PMID 16144542)
- Felbamate inhibits the reaction [Haloperidol affects the activity of DRD2 protein] (PMID 7845605)
- Haloperidol binds to and results in decreased activity of DRD2 protein (PMID 1380082, 16033416)
- [Haloperidol binds to and results in decreased activity of DRD2 protein] which results in increased expression of PPP3CA protein (PMID 16033416)
- Haloperidol inhibits the reaction [iodosulpride binds to DRD2 protein] (PMID 7878047)
- Haloperidol inhibits the reaction [[Quinpirole binds to and results in increased activity of DRD2 protein] which results in increased uptake of Dopamine] (PMID 10936494)
- Haloperidol inhibits the reaction [Spiperone binds to DRD2 protein] (PMID 11927170)
- Haloperidol promotes the reaction [Dopamine binds to DRD2 protein] (PMID 15716360)
- zinc chloride inhibits the reaction [Haloperidol binds to DRD2 protein] (PMID 9109525)
- Haloperidol affects the reaction [Methylazoxymethanol Acetate results in increased expression of DRD3 mRNA] (PMID 32360362)
- Nifedipine affects the reaction [Haloperidol results in increased phosphorylation of ELK1 protein] (PMID 17913375)
- Haloperidol results in increased expression of and results in increased phosphorylation of ERBB2 protein (PMID 26961615)
- Haloperidol results in increased expression of and results in increased phosphorylation of ERBB4 protein (PMID 26961615)
- 8-(3-chlorostyryl)caffeine inhibits the reaction [Haloperidol results in increased expression of FOS mRNA] (PMID 10199625)
- 8-Hydroxy-2-(di-n-propylamino)tetralin inhibits the reaction [Haloperidol results in increased expression of FOS mRNA] (PMID 19695244)
- Clozapine affects the reaction [Haloperidol results in increased expression of FOS protein] (PMID 10435392)
- Dronabinol promotes the reaction [Haloperidol results in increased expression of FOS protein] (PMID 18789920)
- Nifedipine affects the reaction [Haloperidol results in increased expression of FOS protein] (PMID 17913375)
- Nimodipine affects the reaction [Haloperidol results in increased expression of FOS protein] (PMID 17913375)
- Propranolol inhibits the reaction [Haloperidol results in increased expression of FOS protein] (PMID 9748542)
- Scopolamine inhibits the reaction [Haloperidol results in increased expression of FOS protein] (PMID 1393566)
- Theophylline inhibits the reaction [Haloperidol results in increased expression of FOS mRNA] (PMID 10199625)
- 8-Hydroxy-2-(di-n-propylamino)tetralin inhibits the reaction [Haloperidol results in increased expression of FOSB mRNA] (PMID 19695244)
- Amphetamine affects the reaction [Haloperidol results in increased expression of FOSL1 protein] (PMID 12125044)
- [Haloperidol co-treated with Fluvoxamine] affects the expression of GAD1 protein (PMID 15967061)
- Haloperidol inhibits the reaction [manganese chloride results in increased secretion of GNRH1 protein] (PMID 18603625)
- Cycloserine inhibits the reaction [Haloperidol results in increased expression of HOMER1 mRNA] (PMID 12464447)
- [Phencyclidine co-treated with Haloperidol] affects the activity of HTR2A protein (PMID 15380371)
- 8-Hydroxy-2-(di-n-propylamino)tetralin inhibits the reaction [Haloperidol results in increased expression of JUNB mRNA] (PMID 19695244)
- Haloperidol promotes the reaction [Amphetamine results in decreased expression of NPY protein] (PMID 15985714)
- 8-Hydroxy-2-(di-n-propylamino)tetralin inhibits the reaction [Haloperidol results in increased expression of NR4A1 mRNA] (PMID 19695244)
- 8-(3-chlorostyryl)caffeine inhibits the reaction [Haloperidol results in increased expression of NTS mRNA] (PMID 10199625)
- Theophylline inhibits the reaction [Haloperidol results in increased expression of NTS mRNA] (PMID 10199625)
- Haloperidol inhibits the reaction [potassium bromate results in increased activity of PDE5A protein] (PMID 37865952)
- [1-aminocyclopentane-1,2,4-tricarboxylic acid co-treated with Haloperidol] results in increased expression of PDYN mRNA (PMID 17224239)
- 1-aminocyclopentane-1,2,4-tricarboxylic acid inhibits the reaction [Haloperidol results in increased expression of PENK mRNA] (PMID 17224239)
- 1-aminoindan-1,5-dicarboxylic acid inhibits the reaction [Haloperidol results in increased expression of PENK mRNA] (PMID 12727308)
- 2-(2,3-dicarboxycyclopropyl)glycine promotes the reaction [Haloperidol results in increased expression of PENK mRNA] (PMID 12373537)
- 5-amino-7-(2-phenylethyl)-2-(2-furyl)pyrazolo(4,3-e)-1,2,4-triazolo(1,5-c)pyrimidine inhibits the reaction [Haloperidol results in increased expression of PENK mRNA] (PMID 12834887)
- 6-methyl-2-(phenylethynyl)pyridine inhibits the reaction [Haloperidol results in increased expression of PENK mRNA] (PMID 12373537)
- Memantine inhibits the reaction [Haloperidol results in increased expression of PENK mRNA] (PMID 14642644)
- Scopolamine inhibits the reaction [Haloperidol results in increased expression of PENK mRNA] (PMID 7637876)
- Haloperidol promotes the reaction [Cyclic AMP binds to PRKAR2A protein] (PMID 11907174)
- Haloperidol promotes the reaction [Cyclic AMP binds to PRKAR2B protein] (PMID 11907174)
- [Haloperidol co-treated with Fluvoxamine] affects the expression of PRKCB protein (PMID 15967061)
- Haloperidol inhibits the reaction [Aripiprazole results in decreased secretion of PRL protein] (PMID 8613910)
- Haloperidol inhibits the reaction [Bromocriptine results in decreased secretion of PRL protein] (PMID 7670571)
- Haloperidol inhibits the reaction [Cabergoline results in decreased secretion of PRL protein] (PMID 7670571)
- Haloperidol inhibits the reaction [Dopamine results in decreased secretion of PRL protein] (PMID 1380082)
- Haloperidol inhibits the reaction [talipexole results in decreased secretion of PRL protein] (PMID 8613910)
- LHRH, N-acetyl-(4-chlorophenylalanyl)(1)-(4-chlorophenylalanyl)(2)-tryptophyl(3)-arginyl(6)-alanine(10)- inhibits the reaction [Haloperidol results in increased expression of PRL protein] (PMID 3906589)
- Triptorelin Pamoate inhibits the reaction [Haloperidol results in increased expression of PRL protein] (PMID 3158510)
- Haloperidol inhibits the reaction [Phencyclidine results in decreased expression of PVALB mRNA] (PMID 12589379)
- Clozapine inhibits the reaction [Haloperidol results in decreased expression of SOD1 protein] (PMID 16564057)
- Haloperidol results in decreased activity of and results in decreased expression of SOD1 protein (PMID 12482469)
- Olanzapine inhibits the reaction [Haloperidol results in decreased expression of SOD1 protein] (PMID 16564057)
- Risperidone inhibits the reaction [Haloperidol results in decreased expression of SOD1 protein] (PMID 16564057)
- Haloperidol results in decreased activity of and results in decreased expression of SOD2 protein (PMID 12482469)
- Haloperidol affects the reaction [Phencyclidine affects the expression of TNF mRNA] (PMID 16478754)

Effects on cell and tissue processes:
- Haloperidol inhibits the reaction [[potassium bromate results in increased AMP catabolic process] which results in increased hydrolysis of Adenosine Monophosphate], in Kidney (PMID 37865952)
- Haloperidol results in decreased androst-4-ene-3,17-dione biosynthetic process, in Ovary, Theca Cells (PMID 28322891)
- 1,3-ditolylguanidine inhibits the reaction [Haloperidol results in increased apoptotic process], in PC12 Cells (PMID 16462815)
- BCL2L1 protein promotes the reaction [Haloperidol results in increased apoptotic process], in PC12 Cells (PMID 16462815)
- BDNF protein inhibits the reaction [Haloperidol results in increased apoptotic process], in Cerebral Cortex, Neurons, Cells, Cultured (PMID 15168214)
- Bromocriptine inhibits the reaction [Haloperidol results in increased apoptotic process], in Cerebral Cortex, Neurons, Cells, Cultured (PMID 15168214)
- Haloperidol results in increased apoptotic process, in Corpus Striatum, Neurons (PMID 11784702)
- Haloperidol results in increased apoptotic process, in Substantia Nigra, Neurons (PMID 11784702)
- Haloperidol results in increased apoptotic process, in PC12 Cells (PMID 16462815)
- Haloperidol results in increased apoptotic process, in Cerebral Cortex, Neurons, Cells, Cultured (PMID 15168214)
- Haloperidol results in increased apoptotic process, in Cerebral Cortex (PMID 17092607)
- Ketanserin inhibits the reaction [Haloperidol results in increased apoptotic process], in Cerebral Cortex, Neurons, Cells, Cultured (PMID 15168214)
- Haloperidol inhibits the reaction [potassium bromate results in increased arginase activity], in Kidney (PMID 37865952)
- Haloperidol results in decreased ATP biosynthetic process, in Ovary, Theca Cells (PMID 28322891)
- Haloperidol inhibits the reaction [[potassium bromate results in increased ATP-dependent activity] which results in increased hydrolysis of Adenosine Triphosphate], in Kidney (PMID 37865952)
- Haloperidol results in increased blood circulation, in Circle of Willis (PMID 32360362)
- Haloperidol results in increased cell death, in Neuroglia, Cell Line, Tumor (PMID 8742488)
- Haloperidol affects DNA methylation, in Leukocytes (PMID 17132176)
- Haloperidol results in decreased DNA methylation, in Brain (PMID 17132176)
- Haloperidol results in increased dopamine biosynthetic process, in Neostriatum (PMID 23458069)
- Haloperidol promotes the reaction [Methamphetamine results in increased dopamine secretion], in Corpus Striatum (PMID 20163290)
- Haloperidol affects excitatory postsynaptic potential, in Prefrontal Cortex, Pyramidal Cells (PMID 12619040)
- Haloperidol affects excitatory postsynaptic potential, in Hippocampus (PMID 8508910)
- Haloperidol results in decreased exploration behavior (PMID 20522703)
- Haloperidol results in increased fatty acid derivative metabolic process, in Prefrontal Cortex (PMID 30496751)
- [Haloperidol results in increased fatty acid derivative metabolic process] which results in increased abundance of glyceryl 2-arachidonate, in Prefrontal Cortex (PMID 30496751)
- Haloperidol results in decreased filopodium assembly, in Hippocampus, Neurons (PMID 16844384)
- Haloperidol inhibits the reaction [Dopamine results in increased glycosylation], in Hippocampus (PMID 6148936)
- Haloperidol inhibits the reaction [Serotonin results in increased inhibitory postsynaptic potential], in Olfactory Pathways, Pyramidal Cells (PMID 7513386)
- Haloperidol results in increased lactate biosynthetic process, in Ovary, Theca Cells (PMID 28322891)
- Haloperidol inhibits the reaction [potassium bromate results in increased leukocyte migration involved in inflammatory response], in Kidney (PMID 37865952)
- Haloperidol inhibits the reaction [[potassium bromate results in increased lipid oxidation] which results in increased abundance of Malondialdehyde], in Kidney (PMID 37865952)
- Carvedilol inhibits the reaction [Haloperidol results in increased membrane lipid catabolic process], in Prosencephalon (PMID 12010767)
- Haloperidol results in increased membrane lipid catabolic process (PMID 12543230)
- Haloperidol results in increased membrane lipid catabolic process, in Brain (PMID 12669184, 14519411)
- Haloperidol results in increased membrane lipid catabolic process, in Prosencephalon (PMID 12010767, 12763102)
- Haloperidol results in increased membrane lipid catabolic process, in Cerebral Cortex (PMID 18193111)
- Haloperidol results in increased membrane lipid catabolic process, in Corpus Striatum (PMID 17513028, 18193111)
- Melatonin inhibits the reaction [Haloperidol results in increased membrane lipid catabolic process] (PMID 12543230)
- Quercetin inhibits the reaction [Haloperidol results in increased membrane lipid catabolic process], in Brain (PMID 12669184)
- Quercetin inhibits the reaction [Haloperidol results in increased membrane lipid catabolic process], in Prosencephalon (PMID 12763102)
- Tacrolimus inhibits the reaction [Haloperidol results in increased membrane lipid catabolic process], in Brain (PMID 14519411)
- U 74500A inhibits the reaction [Haloperidol results in increased membrane lipid catabolic process], in Cerebral Cortex (PMID 18193111)
- U 74500A inhibits the reaction [Haloperidol results in increased membrane lipid catabolic process], in Corpus Striatum (PMID 18193111)
- Zolpidem inhibits the reaction [Haloperidol results in increased membrane lipid catabolic process], in Corpus Striatum (PMID 17513028)
- Haloperidol results in decreased NADH dehydrogenase (ubiquinone) activity, in Ovary, Theca Cells, Mitochondria (PMID 28322891)
- Haloperidol inhibits the reaction [potassium bromate results in increased necrotic cell death], in Kidney Tubules (PMID 37865952)
- Haloperidol inhibits the reaction [[potassium bromate affects nitric oxide metabolic process] which results in decreased abundance of Nitric Oxide], in Kidney (PMID 37865952)
- Haloperidol inhibits the reaction [dimemorfan promotes the reaction [Potassium Chloride results in increased positive regulation of acetylcholine secretion, neurotransmission]], in Hippocampus (PMID 15081388)
- Haloperidol inhibits the reaction [SK&F 10047 promotes the reaction [Potassium Chloride results in increased positive regulation of acetylcholine secretion, neurotransmission]], in Hippocampus (PMID 15081388)
- Haloperidol inhibits the reaction [Dexamethasone results in increased positive regulation of urine volume], in Urine (PMID 10334502)
- Haloperidol results in decreased progesterone biosynthetic process, in Ovary, Theca Cells (PMID 28322891)
- Haloperidol inhibits the reaction [[potassium bromate affects purine nucleotide metabolic process] which results in increased abundance of Uric Acid], in Kidney (PMID 37865952)
- Haloperidol inhibits the reaction [Clonidine results in increased regulation of blood pressure], in Cardiovascular System (PMID 6619828)
- Haloperidol inhibits the reaction [N,N-di-n-propyldopamine results in decreased regulation of blood pressure], in Arteries (PMID 7252851)
- Haloperidol inhibits the reaction [Pergolide results in decreased regulation of blood pressure], in Tail, Arteries (PMID 6707926)
- Haloperidol inhibits the reaction [Tyramine results in increased regulation of heart rate], in Cardiovascular System (PMID 6619828)
- Haloperidol inhibits the reaction [Serotonin affects regulation of membrane potential], in Olfactory Pathways, Interneurons (PMID 7513386)
- Haloperidol results in decreased regulation of mitochondrial membrane potential, in Ovary, Theca Cells (PMID 28322891)
- Haloperidol inhibits the reaction [Dexamethasone results in increased renal sodium excretion], in Urine (PMID 10334502)
- Haloperidol results in decreased renal sodium excretion, in Kidney (PMID 11039)
- Haloperidol promotes the reaction [Methamphetamine results in increased serotonin secretion], in Corpus Striatum (PMID 20163290)
- Haloperidol results in decreased social behavior (PMID 30496751)
- Haloperidol results in decreased ubiquinol-cytochrome-c reductase activity, in Ovary, Theca Cells, Mitochondria (PMID 28322891)
- Haloperidol results in increased vasoconstriction, in Basilar Artery (PMID 15501694)
